Possible Homo sapiens genes, matched automatically to the figure's text: PRKACA, TGFBR1, AMOT, YWHAG, YWHAB

Caption: Connection among hub genes predicted on KEGG pathways. a. cAMP signaling pathway; b. Hippo signaling pathway; c. Pathways in cancer
Paper: The suppressive role of miR-542-5p in NSCLC: the evidence from clinical data and in vivo validation using a chick chorioallantoic membrane model. Rong-quan He, et al. BMC Cancer. 2017;17:655. PMC5606087, F8
Pathway figure: Connection among hub genes predicted on KEGG pathways
